Reaction: p-cumic alcohol:NAD+ oxidoreductase
KEGG reaction R05232

[Equation]
p-Cumic alcohol + NAD+ <=> 4-Isopropylbenzaldehyde + NADH + H+

[Compounds]
* NAD+ (C00003, C21H28N7O14P2)
* NADH (C00004, C21H29N7O14P2)
* H+ (C00080, H)
* p-Cumic alcohol (C06576, C10H14O)
* 4-Isopropylbenzaldehyde (C06577, C10H12O)

[Substrate-product pairs]
* NAD+ / NADH (RC00001)
* p-Cumic alcohol / 4-Isopropylbenzaldehyde (RC00116)

[Pathways]
* Xylene degradation (map00622)
* Metabolic pathways (map01100)
* Microbial metabolism in diverse environments (map01120)
* Degradation of aromatic compounds (map01220)

[Modules]
* Cymene degradation, p-cymene => p-cumate (M00419)

[Orthologs]
* p-cumic alcohol dehydrogenase (cymB, K10617)
